Organism: Homo sapiens
Source: PhosphoSitePlus disease-associated sites

Proteins with decreased modification (1):
- HSPB1 (heat shock protein family B (small) member 1): S82-p decreased; PMID 15249501

Proteins with other changes (1):
- NR1H3 (nuclear receptor subfamily 1 group H member 3): S198-p ; PMID 25825525

Disease: atherosclerosis
